Willems1991 - Simulating thrombin generation (BioModels MODEL1807240002)

Mathematical model of blood coagulation to simulate factor IIa, Va and Xa concentration profiles. Publication also illustrates the effect of hirudin on factor IIa, Va and Xa generation.
Publication: Simulation model for thrombin generation in plasma. | Willems GM, Lindhout T, Hermens WT, Hemker HC | Haemostasis , 1/ 1991 , Volume 21 , Issue 4 , pages: 197-207 , PubMed ID: 1794746 | Cardiovascular Research Institute Maastricht, The Netherlands. | A simulation model for the production of thrombin in plasma is presented. Values of the reaction rate constants as determined in purified systems are used and the model is tested by comparison of simulations of factor Xa, factor Va and thrombin generation curves with experimental data obtained in thromboplastin-activated plasma. Simulations of the effect of hirudin indicate that factor V is predominantly activated by thrombin and not by factor Xa. The model predicts a threshold value for the factor Xa production which, if exceeded, results in explosive and complete activation of prothrombinase. The dependence of this threshold value on different negative feedback reactions, e.g. the inactivation of thrombin and factor Xa by antithrombin III (+ heparin), is investigated. The threshold value, for control plasma in the range of 1-10 pM total factor Xa production, can be raised two orders of magnitude by accelerated inactivation of factor Xa and prothrombinase but is hardly affected by a tenfold increase in the rate of thrombin inactivation or by increased production of activated protein C. This latter effect, however, results in a more gradual input-response relation between factor Xa input and the extent of prothrombinase activation.

Format: SBML (L2V4)

Annotations: isDescribedBy (1 statement); PubMed 1794746; isVersionOf (1 statement); Gene Ontology blood coagulation; hasPart (1 statement); InterPro IPR000429